Extrafollicular and follicular B cell activation by SARS-CoV-2
Organism: Homo sapiens. WikiPathways WP5218.
Classified as: signaling pathway; T cell; follicular B cell; plasmablast; plasma cell; severe acute respiratory syndrome; T follicular helper cell; B cell receptor signaling pathway; memory B cell; macrophage; COVID-19; disease pathway; dendritic cell

The pathway model depicts the initial B cell activation inside the lymph node and the following activation routes to differentiate to either plasmablast cells following the extrafollicular pathway or memory B cells through the follicular pathway. Detailed pathway description and its application for data visualization can be found in this preprint doi: https://doi.org/10.1101/2022.12.19.521064

How the pathway is wired (the order is not curated; it follows the arrows of the diagram):
1. TLR4 stimulates Dendritic cell (PMID 15599405)
2. Dendritic cell is converted to IL12 (IL12A)
3. Dendritic cell is converted to CD1d
4. Dendritic cell leads to CD11c (ITGAX) [extracellular region]
5. IFN-γ (IFNG) needs IL12 (IL12A)
6. IL-21 (IL21) needs IL12 (IL12A)
7. CD1d -- α-GalCer
8. (CD40L (CD40LG), IFN-α (IFNAR2), IL-21 (IL21), IFN-γ (IFNG), IL-4 (IL4)) needs α-GalCer (PMID 22868664)
9. CD11c (ITGAX) [extracellular region] binds CD18 (ITGB2) [extracellular region]
10. IL-2 (IL2) inhibits T cell
11. T cell leads to TBX21 [extracellular region]
12. T cell stimulates Tfh cell (inhibited by IL12 (IL12A), TBX21 [extracellular region]; promoted by IL6 [extracellular region]; PMID 33326765)
13. Tfh cell leads to PD1 (PDCD1) [tfh cell]
14. Tfh cell is converted to BCL6 [extracellular region]
15. Tfh cell leads to BTLA [tfh cell] (PMID 21636296)
16. Tfh cell leads to IL-4 (IL4) [extracellular region]
17. Tfh cell leads to SAP (SH2D1A) [tfh cell] (PMID 21636296)
18. Tfh cell leads to IFN-γ (IFNG) [extracellular region]
19. Tfh cell leads to IL-21 (IL21) [extracellular region]
20. Tfh cell leads to Tfh cell (Bcl6 is a necessary stimulator for for germinal center B cell differentiation; PMID 21636296)
21. Tfh cell leads to ICOS [extracellular region]
22. BCL6 [extracellular region] inhibits Blimp1 (PRDM1) [extracellular region] (BLIMP1 antagonizes Bcl6, which is necessary for Tfh differentiation.; PMID 33326765)
23. B cell needs IL-21 (IL21) [extracellular region]
24. B cell is converted to Blimp1 (PRDM1) [extracellular region]
25. B cell -- ICOSL (ICOSLG) [b cell]
26. B cell leads to IGHV4-34 [extracellular region]
27. B cell is converted to IL-6 (IL6) [extracellular region] (Activated B cells secrete IL-6.; PMID 33326765)
28. B cell leads to DN2 B cell (dashed line; DN2 B cells are closely related to activated naive B cells (aNAV).; PMID 33969476)
29. B cell is converted to plasmablast (stimulated by IL-4 (IL4), BAFF (TNFSF13B), IL12 (IL12A), IL-6 (IL6) [extracellular region], IRF4; PMID 34723157, 33326765, 26437243)
30. IL-6 (IL6) [extracellular region] stimulates IL-21 (IL21) [extracellular region]
31. IL-6 (IL6) [extracellular region] stimulates IgM
32. DN2 B cell leads to IRF8 [extracellular region] (DN2 B cells express only low amounts of IRF8.; PMID 33969476)
33. DN2 B cell leads to IRF4
34. DN2 B cell leads to CRP
35. DN2 B cell leads to PRDM1
36. DN2 B cell leads to ETS1
37. DN2 B cell is converted to plasma cell (stimulated by IL-21 (IL21), TLR7 [dn2 b cell]; DN2 B cells are prone to differentiate into plasma cells.; PMID 33969476, 30314758)
38. DN2 B cell is converted to auto- antibody (stimulated by TLR7 [dn2 b cell]; PMID 33969476)
39. DN2 B cell is converted to IgG
40. IRF8 [extracellular region] leads to BCR [b cell]
41. IRF4 stimulates AID (AICDA) (Low concentration of IRF4 stimulates AID.; PMID 26437243)
42. IRF4 stimulates [Class switch recombination] (Low concentration of IRF4 stimulates CSR.; PMID 26437243)
43. [Somatic Hypermutation] needs AID (AICDA)
44. [Class switch recombination] needs AID (AICDA)
45. [Class switch recombination] is converted to Memory B cell
46. [Class switch recombination] is converted to IgG
47. Memory B cell leads to (IFIT2, CD80, CR1, EBI3, CD82, IGHV4-34, ISG15) (PMID 34723157, 34001847)
48. Memory B cell leads to IgM
49. Memory B cell leads to IgG
50. IgM binds S (PMID 36110861, 32555388)
51. IgG modifies N (PMID 36110861, 32555388)
52. ETS1 inhibits plasma cell (ETS1 inhibits plasma cell differentiation.; PMID 30874345)
53. plasma cell leads to IgG
54. IgG binds S
55. plasmablast is converted to IgM
56. plasmablast leads to TMSB10
57. plasmablast leads to IFNG-AS1
58. plasmablast leads to NEAT1
59. plasmablast leads to XBP1
60. plasmablast leads to plasma cell (dashed line; The complete differentiation of plasmablasts into plasma cells requires the association of CD11c high dendritic cells; PMID 12846803)
61. plasmablast leads to IFITM1
62. plasmablast leads to MS4A1
63. plasmablast leads to HSPA8
64. plasmablast leads to PTPRC
65. plasmablast leads to ISG15
66. plasmablast leads to auto- antibody
67. Tfh cell leads to CD40L (CD40LG) [extracellular region]
68. CD40L (CD40LG) [extracellular region] modifies CD40 [extracellular region] (PMID 22865046)
69. CD40 [extracellular region] stimulates ICOSL (ICOSLG) [extracellular region] (ICOSL on GC B cells is upregulated by CD40 signals, which promotes positive selection and formation of plasma cells; PMID 25317561)
70. ICOS [extracellular region] binds ICOSL (ICOSLG) [b cell]
71. iNKT cell leads to IgM
72. iNKT cell leads to IgG
73. iNKT cell is converted to (CD40L (CD40LG), IFN-α (IFNAR2), IL-21 (IL21), IFN-γ (IFNG), IL-4 (IL4))
74. IgM modifies S
75. IgG modifies N
76. TNF-α inhibits T cell
77. IFN-γ (IFNG) inhibits T cell
78. CD40L (CD40LG) stimulates B cell
79. B cell leads to plasmablast (dashed line)
80. B cell leads to CXCR5 [extracellular region]
81. plasmablast leads to IgM
82. plasmablast leads to IgG
83. CXCR5 [extracellular region] leads to [Class Switch Recombination] [extracellular region] (dashed line)
84. [Class Switch Recombination] [extracellular region] leads to plasmablast
85. [Class Switch Recombination] [extracellular region] leads to [Antibody diversification] [extracellular region]
86. plasmablast leads to IgG [extracellular region]
87. IFN-α (IFNAR2) [extracellular region] stimulates α-GalCer
88. (CD40L (CD40LG), IFN-α (IFNAR2), IL-21 (IL21), IFN-γ (IFNG), IL-4 (IL4)) needs CD1d [extracellular region]
89. IL6 [extracellular region] inhibits T cell
90. IFN-γ (IFNG) [extracellular region] stimulates B cell (CD40L and IL-4 stimulate the differentiation of B cells into extrafollicular plasmablasts that secrete IgM and IgG.; PMID 22868664)
91. STAT5A [extracellular region] inhibits CXCR5 [extracellular region] (STAT5 inhibits Tfh diferentiation by inhibiting expression of CXCR5.; PMID 22318729)
92. STAT5A [extracellular region] stimulates Blimp1 (PRDM1) [extracellular region]
93. STAT5A [extracellular region] inhibits BCL6 [extracellular region]
94. STAT5A [extracellular region] inhibits IL-21 (IL21) [extracellular region]
95. Follicular dendritic cell leads to IL-6 (IL6) [extracellular region] (PMID 33326765)
96. Follicular dendritic cell leads to IL-10 (IL10) [extracellular region] (PMID 30874345)
97. Follicular dendritic cell is converted to CXCL13 [extracellular region]
98. Follicular dendritic cell leads to BAFF (TNFSF13B) [extracellular region] (PMID 30874345)
99. Follicular dendritic cell leads to APRIL (TNFSF13) [extracellular region] (PMID 30874345)
100. IL-6 (IL6) [extracellular region] stimulates plasmablast
101. Tfh cell needs CXCL13 [extracellular region]
102. CXCR5 [b cell] needs CXCL13 [extracellular region]
103. CXCR5 [b cell] leads to B cell (stimulated by IRF4, IRF8 [extracellular region]; Migration from the initial T-B interaction site to the final differentiation site occurs in two steps. While CCR7 is slowly eliminated from the B cell surface, a EBI2 and CXCR5 driven relocattion to the interfollicular region occurs.; PMID 30874345, 21948984, 26437243)
104. B cell leads to [Somatic Hypermutation] [extracellular region] (dashed line)
105. B cell leads to (BLNK, SYK, CD19, CD79A)
106. B cell leads to BCL6 [extracellular region]
107. B cell leads to CD69 [extracellular region]
108. B cell leads to Memory B cell (inhibited by BACH2 [extracellular region])
109. B cell leads to plasma cell
110. [Somatic Hypermutation] [extracellular region] leads to [Antibody diversification] [extracellular region]
111. BCL6 [extracellular region] inhibits Blimp1 (PRDM1) [extracellular region] (PMID 20084069)
112. Blimp1 (PRDM1) [extracellular region] inhibits PAX5 [extracellular region] (Blimp1 directly suppresses PAX5, necessary for germinal center formation.; PMID 12846803)
113. (BLNK, SYK, CD19, CD79A) needs PAX5 [extracellular region] (PAX5 activates the genes for the molecules of the BCR signalling pathway, including CD19, CD79a, syk, and BLNK, all expressed in germinal center B cells and downregulated in plasma cells.; PMID 12846803)
114. PAX5 [extracellular region] inhibits XBP1 [extracellular region] (PAX-5 suppresses the expression of XBP-1, crucial for plasma cell differentiation.; PMID 12846803, 12052884)
115. plasma cell needs XBP1 [extracellular region]
116. BAFF (TNFSF13B) [extracellular region] stimulates AID (AICDA) [extracellular region] (BAFF/BLyS and APRIL may stimulate induction of AID and class switch recombination independently of CD40.; PMID 30874345)
117. [Class Switch Recombination] [extracellular region] needs AID (AICDA) [extracellular region]
118. [Somatic Hypermutation] [extracellular region] needs AID (AICDA) [extracellular region]
119. APRIL (TNFSF13) [extracellular region] stimulates AID (AICDA) [extracellular region]
120. S [follicular dendritic cell] binds IgM [extracellular region] (PMID 36110861)
121. PTCRA [tfh cell] modifies MHCII [b cell]
122. MHCII [b cell] -- B cell
123. CD40L (CD40LG) [tfh cell] binds CD40 [b cell]
124. CD40 [b cell] -- B cell
125. N modifies IgG (PMID 36110861, 22868664)
126. S modifies IgM (PMID 36110861, 22868664)
127. IgM leads to B cell (dashed line; After B cells receive antigen signals via the surface Ig receptors, they migrate to the T - B border.; PMID 22868664)
128. TNF-α [extracellular region] inhibits B cell (TNFα is thought to generally suppress B cell responses.; PMID 33326765)
129. B cell -- IgM
130. S modifies IgM
131. N modifies IgG
132. CCL21 [extracellular region] binds CCR7 [extracellular region]
133. BACH2 [extracellular region] inhibits Blimp1 (PRDM1) [extracellular region]
134. BACH2 [extracellular region] inhibits FOXO1 [extracellular region]
135. PAX5 inhibits TMSB10
136. CXCR4 [plasmablast] binds CXCL12 (CXCL12 is bound by CXCR4)

Also drawn, without a connecting line: CCR7; CD35 (CR1) [extracellular region]; CD21 (CR2) [extracellular region]; Compl. C3 [extracellular region]; Compl. C4-A (C4A) [extracellular region]; MFGE8 [follicular dendritic cell]; c-Maf [tfh cell]; CXCR4 [b cell]; EBI2 (GPR183) [b cell]; CD11c (ITGAX) [dn2 b cell]; FcRL5 [extracellular region]; SLAMF7; CD22; PD1 (PDCD1); TBET (TBX21); ZEB2; CD19; SELL [plasmablast]; CD11c (ITGAX) [memory b cell]

Members (79): FCRL5, CD22, IRF4, IFIT2, IFITM1, CD80, PRDM1, IRF8, CXCL12, PDCD1, ISG15, CRP, BLNK, CD69, SLAMF7, XBP1, IL10, SYK, CD19, ZEB2, TBX21, TNFSF13, PTPRC, ITGAX, NEAT1, PAX5, FOXO1, CR1, CCL19, ITGB2, TMSB10, IFNG-AS1, HSPA8, BACH2, CCL21, MS4A1, IGHV4-34, TNFSF13B, EBI3, ETS1, CD79A, CD82, CXCL13, IgM, IL6, IL2, IgG, PTCRA, CD1D, BTLA, CD40LG, IFNG, CD40, IL21, BCL6, CXCR5, TNF, TLR7, STAT5A, BCR, MAF, IFNAR2, SH2D1A, ICOS, TLR4, AICDA, IL12A, IL4, C4A, C3, CR2, MFGE8, CCR7, GPR183, ICOSLG, CXCR4, SELL, N, S

Compounds: α-GalCer (CAS 158021-47-7)

Linked pathways: Somatic Hypermutation; Antibody diversification; Class Switch Recombination; Class switch recombination
Diagram labels: Dendritic cell; Macrophage; Follicle; T cell - B cell border; Extrafollicular area; Lymph node
Notes on components:
- IRF4: Induction of high concentration of IRF4 after B cell activation drives the rapid generation of plasmablasts. On the contrary, low concentrations of IRF4 may enable sustained expression of AID, CSR, and GC B cell response.
- IRF8: IRF8 dampens signaling via BCR and facilitates antigen-specific interaction with T helper cells. It also promotes antibody affinity maturation while antagonizing IRF4 driven differentiation of plasmablasts. High IRF8:IRF4 ratio promotes GC differentiation.
- CXCL12: CXCL12 is expressed in the medullary cords of the lymph nodes and in the bone marrow.
- ISG15: ISG15 acts as a chemoattractant for neutrophils. PBs that secrete ISG15 are a proinflammatory feature in autoimmune diseases like SLE.
- CRP: C-reactive protein (CRP), an acute phase reactant in the IL-6 pathway commonly used as a biomarker of COVID-19 severity.
- CD69: Upon encounter with their cognate antigen, B cells rapidly upregulate CD69. CD69 is an inhibitor the lymphoid egress , mediating receptor S1P1 and resulting in secondary lymphoid organ retention.
- XBP1: X-box binding protein-1 (XBP-1) is esssential for plasma cell differentiation.
- ZEB2: ZEB2 is a transcription factor that is highly expressed in DN2 cells and aNAV cells. ZEB2 cooperatively acts with T-bet to promote effector differentiation and inhibit memory differentiation in cytotoxic T cells.
- TBET (TBX21): TBX21/TBET is expressed in high amounts by DN2 B cells but also aNAV.
- APRIL (TNFSF13): TNFSF13/APRILstimulates AID induction independently of CD40.
- CD11c (ITGAX): DCs in the medullary cords or the T zone of the lymph nodes express high amounts of CD11c. CD11c forms a heterodimer with CD18
- PAX5: PAX5 is a dual function activator and suppressor and is required for germinal center formation. PAX5 along with Bach2 and Bcl6 stabilize The GC B cell state while antagonizing plasma cell differntiation.
- FOXO1: Transcription factor FOXO1 inhibits T-bet-mediated effector functions and promotes memory CD8(+) T cell differentiation.
- TMSB10: gene TMSB10 is Pax5-repressed
- HSPA8: associated with metabolic processes and autophagy
- BACH2: Stabilizes GC B cells while aantagonizing plasma cell differeentiation.
- BAFF (TNFSF13B): B cell activating factor (BAFF)
- ETS1: DN2 B cells and aNAV B cells express the lowest amounts of ETS1. ETS1 inhibits PC differentiation. Deficiency of ETS1 may cause extrafollicular accumulation of autoreactive plasma cells.
- PTCRA: Pre T-cell antigen receptor alpha, pT-alpha, pTa (pT-alpha-TCR)
- α-GalCer: α-galactosylceramide
- CD1d: Antigen-presenting glycoprotein CD1d
- CD40L (CD40LG): tumor necrosis factor (TNF) family member
- IL-6 (IL6): IL-6 mainly promotes differentiation of antigen-specific B cells to plasmablasts.
- BCL6: transcription factor; critical regulator of Tfh differentiation. Lack of Bcl6 in CD4+T cells leads to inability to differentiate into Tfh cells.
- IL-21 (IL21): IL-21 promotes both EF and GC responses and is therefore considered to be a stimulator of B cell response.
- PD1 (PDCD1): inhibitory receptor
- c-Maf: musculoaponeurotic fibrosarcoma (c-Maf)
- TBX21: T-bet expression influences TFH, as a lack of T-bet correlates with increased frequency of TFH
- AID (AICDA): activation-induced cytidine deaminase (AID) - enzyme required for both SHM and isotype switching. AID is expressed and active in non-GC proliferating B cells.
- IL12 (IL12A): IL-12 regulates humoral immunity by strongly inhibiting TFH differentiation. In vitro, it induces IFNγ and IL-21 in human T cells. (IL12A)
- CXCR5: the chemokine receptor CXCR5 is increasingly expressed upon follicle entry via the CXCL13 gradient.
- Blimp1 (PRDM1): PRDM1/Blimp-1 (B lymphocyte-induced maturation protein-1): Upregulation of Blimp-1 expression is associated with plasmablast differentiation.
- BCL6: Follicular pathway leads to Bcl6-expressing germinal center B cells known as centroblasts and centrocytes. Bcl6 is a transcriptional repressor that inhibits the diffenertiation towarrds plasmablasts by repressing Blimp1
- Compl. C3: Complement C3
- MFGE8: Mfge8 or FDC-M1
- CCR7: Increased expression of the CCR7 receptor indicates the interaction of B cells with the antigens. In B cells that lack CCR7, antigen engagement fails to cause movement to the T zone. CCR7 interacts with the chemokines CCL19 and CCL21.
- EBI2 (GPR183): EBI2 or GPR183 is highly expressed in B cells and is increased following their activation. EBI2 is required for the proper localization to inter- and outer-follicular niches of B cells following T-dependent antibody response. EBI2 is downregulated when B cells differentiate into GC cells. Lack of EBI2 correlates with reduced T-dependent antibody response. Differentiation between germinal center and extrafollicular-destined B cells occurs during this process of acivation through the expression of EBI2. Loss of EBI2 --> GC incorporation persistance of EBI2 receptor --> integration of activated B cell into EF pathway
- CCR7: Reduction of CCR7 expression (along with increased expression of CXCR5) Th cells migrate to the T-B border, to aid in humoral response.
- ICOSL (ICOSLG): ICOSL - inducible T-cell co-stimulator ligand, also known as ICOSLG When GC competition proceeds without ICOSL, selection of high-affinity variants in otherwise normal GC reactions is impaired.
- CXCR4: The increased expression of the chemokine receptor CXCR4 indicates that the B cell will enter the extrafollicular pathway.
- IL-21 (IL21): IL21 stimulates DN2 B cell differentiation into PCs.
- SELL: homing receptor CD62L (SELL)
- CXCR4: CXCR4 is expressed by plasmablasts. It is assumed that CXCR4 is responisble for residing of the plasmablasts in the extrafollicular foci. Plasmablasts deficient in CXCR4 fail to migrate to normal sites of antibody.
- ISG15: ISG15 acts as a chemoattractant for neutrophils. ISG15 is an autoimmune feature in autoimmune of memory-like B cells in SLE.
- IL-4 (IL4): IL6, IL4 and BAFF are predominantly produced by innate immune cells and promote B cell differentiation into plasmablasts. Dysregulation of B cells may therefore be caused by the innate response.
- N: Nucleocapsid protein, N
- S: Spike protein
- CCR7: Increased expression of the CCR7 receptor indicates the interaction of B cells with the antigens. CCR7 interacts with the chemokines CCL19 and CCL21
Literature for components:
- IRF4: PMID 26437243
- IRF8: PMID 26437243, 30874345
- CXCL12: PMID 12846803
- ISG15: PMID 34723157
- CRP: PMID 33028979
- CD69: PMID 30874345
- ZEB2: PMID 30874345
- TBET (TBX21): PMID 33969476
- APRIL (TNFSF13): PMID 30874345
- CD11c (ITGAX): PMID 12846803
- PAX5: PMID 12846803, 26437243
- FOXO1: PMID 22425248
- TMSB10: PMID 34723157
- HSPA8: PMID 34723157
- BACH2: PMID 26437243
- ETS1: PMID 30874345
- CD40L (CD40LG): PMID 22868664
- IL-6 (IL6): PMID 33326765
- BCL6: PMID 21636296
- STAT5A: PMID 22318729
- IL-21 (IL21): PMID 33326765
- TBX21: PMID 33326765
- AID (AICDA): PMID 33326765
- IL12 (IL12A): PMID 33326765
- CXCR5: PMID 30874345
- Blimp1 (PRDM1): PMID 12846803
- BCL6: PMID 21636296, 22868664, 12846803
- CCR7: PMID 11882900
- EBI2 (GPR183): PMID 21844396, 30874345
- CCR7: PMID 30874345
- ICOSL (ICOSLG): PMID 25317561
- CXCR4: PMID 30874345
- IL-21 (IL21): PMID 30314758
- CXCR4: PMID 12846803
- IL-4 (IL4): PMID 34723157
- BAFF (TNFSF13B): PMID 34723157
References:
- Choi YS et al. (2011) ICOS receptor instructs T follicular helper cell versus effector cell differentiation viainduction of the transcriptional repressor Bcl6. Immunity. PMID 21636296
- Jenks SA et al. (2019) Extrafollicular responses in humans and SLE. Immunol Rev. PMID 30874345
- Elsner RA et al. (2020) Germinal Center and Extrafollicular B Cell Responses in Vaccination, Immunity, and Autoimmunity. Immunity. PMID 33326765
- Chen S et al. (2022) The role of B cells in COVID-19 infection and vaccination. Front Immunol. PMID 36110861
- Gatto D et al. (2011) EBI2 operates independently of but in cooperation with CXCR5 and CCR7 to direct B cell migration and organization in follicles and the germinal center. J Immunol. PMID 21948984
- Heesters BA et al. (2013) Endocytosis and recycling of immune complexes by follicular dendritic cells enhances B cell antigen binding and activation. Immunity. PMID 23770227
- Crotty S et al. (2010) Effectors and memories: Bcl-6 and Blimp-1 in T and B lymphocyte differentiation. Nat Immunol. PMID 20084069
- MacLennan IC et al. (2003) Extrafollicular antibody responses. Immunol Rev. PMID 12846803
- Reif K et al. (2002) Balanced responsiveness to chemoattractants from adjacent zones determines B-cell position. Nature. PMID 11882900
- Cerutti A et al. (2012) Activation of B cells by non-canonical helper signals. EMBO Rep. PMID 22868664
- Rao RR et al. (2012) Transcription factor Foxo1 represses T-bet-mediated effector functions and promotes memory CD8(+) T cell differentiation. Immunity. PMID 22425248
- Li Y et al. (2021) Double-negative (DN) B cells: an under-recognized effector memory B cell subset in autoimmunity. Clin Exp Immunol. PMID 33969476
- Kelly LM et al. (2011) EBI2 guides serial movements of activated B cells and ligand activity is detectable in lymphoid and nonlymphoid tissues. J Immunol. PMID 21844396
- Xu H et al. (2015) Regulation of bifurcating B cell trajectories by mutual antagonism between transcription factors IRF4 and IRF8. Nat Immunol. PMID 26437243
- Silk JD et al. (2004) Utilizing the adjuvant properties of CD1d-dependent NK T cells in T cell-mediated immunotherapy. J Clin Invest. PMID 15599405
- Lin KI et al. (2002) Blimp-1-dependent repression of Pax-5 is required for differentiation of B cells to immunoglobulin M-secreting plasma cells. Mol Cell Biol. PMID 12052884
- Jenks SA et al. (2018) Distinct Effector B Cells Induced by Unregulated Toll-like Receptor 7 Contribute to Pathogenic Responses in Systemic Lupus Erythematosus. Immunity. PMID 30314758
- Cerutti A et al. (2012) New helping friends for B cells. Eur J Immunol. PMID 22865046
- Nurieva RI et al. (2012) STAT5 protein negatively regulates T follicular helper (Tfh) cell generation and function. J Biol Chem. PMID 22318729
- Liu D et al. (2015) T-B-cell entanglement and ICOSL-driven feed-forward regulation of germinal centre reaction. Nature. PMID 25317561
- Robbiani DF et al. (2020) Convergent antibody responses to SARS-CoV-2 in convalescent individuals. Nature. PMID 32555388
- Schultheiß C et al. (2021) Maturation trajectories and transcriptional landscape of plasmablasts and autoreactive B cells in COVID-19. iScience. PMID 34723157
- He B et al. (2021) Rapid isolation and immune profiling of SARS-CoV-2 specific memory B cell in convalescent COVID-19 patients via LIBRA-seq. Signal Transduct Target Ther. PMID 34001847
- Woodruff MC et al. (2020) Extrafollicular B cell responses correlate with neutralizing antibodies and morbidity in COVID-19. Nat Immunol. PMID 33028979
- Barral P et al. (2010) CD169(+) macrophages present lipid antigens to mediate early activation of iNKT cells in lymph nodes. Nat Immunol. PMID 20228797